Organism: Saccharomyces cerevisiae S288C
EC: 3.1.3.25
Location: Cytoplasm. Nucleus
General function: Involved in inositol or phosphatidylinositol phosphatase activity
Specific function: Responsible for the provision of inositol required for synthesis of phosphatidylinositol and polyphosphoinositides

## Reactions
D-Myo-inositol 4-phosphate + water => Myoinositol + phosphate
1D-myo-inositol 3-phosphate + water => Myoinositol + phosphate
D-Myo-inositol 4-phosphate + water => Myoinositol + Phosphoric acid
1D-myo-inositol 1-phosphate + water => Myoinositol + phosphate

## Pathways
Inositol Metabolism (PW002498); Inositol phosphate metabolism (PW002495); Inositol phosphate metabolism (ec00562)

## Metabolites
Myoinositol; 1D-myo-inositol 1-phosphate; 1D-myo-inositol 3-phosphate; Myo-inositol 1-phosphate; water; phosphate; D-Myo-inositol 4-phosphate; Phosphoric acid

## Gene Ontology
Function: hydrolase activity; hydrolase activity, acting on ester bonds; phosphoric ester hydrolase activity; phosphatase activity; inositol or phosphatidylinositol phosphatase activity; catalytic activity

## References
PMID 8091229, PMID 10096091, PMID 12593845, PMID 14562095, PMID 14562106

Protein: Inositol monophosphatase 1 (INM1, YHR046C, UniProt P38710); also called IMP 1, IMPase 1, Inositol-1(or 4)-monophosphatase 1